MNXR105629: Y+LAT2 Utilized transport

Reaction: L-alanine (MNXM1105732) [side 1] + Na(+) (MNXM27) [side 1] + glycine (MNXM29) [side 2] = L-alanine (MNXM1105732) [side 2] + Na(+) (MNXM27) [side 2] + glycine (MNXM29) [side 1]
Mass and charge balanced. Transport between compartments.

The same reaction in each source database:
- BiGG r1687 (Y+LAT2 Utilized transport): L-Alanine [cytosol] + Sodium [cytosol] + Glycine [extracellular] = Glycine [cytosol] + L-Alanine [extracellular] + Sodium [extracellular]
- VMH r1687: Sodium [extracellular] + L-alanine [extracellular] + Glycine [cytosol] => Sodium [cytosol] + L-alanine [cytosol] + Glycine [extracellular]
